Lesiczka2024 - Genome-scale metabolic model of Rickettsia helvetica (BioModels MODEL2404170002): Fructose and mannose metabolism
Organism: Rickettsia helvetica
6 reactions and 4 genes.
The model assigns no subsystems; reactions are grouped by the KEGG pathway of their KEGG reaction, so a group may be only a fragment of its pathway.

1. L-fuculose 1-phosphate aldolase, EC 4.1.2.17
   L-Fuculose 1-phosphate <-> Dihydroxyacetone phosphate + L-Lactaldehyde  (cytosol)
   Genes: Ir9_Rh_01303

2. GDP-mannose phyrophosphatase, EC 3.6.1.-, 3.6.1.21
   GDP-D-mannose + H2O -> GMP + 2 H+ + D-Mannose 1-phosphate  (cytosol)

3. Mannose 1 phosphate guanylyltransferase, EC 2.7.7.13
   GTP + H+ + D-Mannose 1-phosphate -> GDP-D-mannose + Diphosphate  (cytosol)
   Genes: Ir9_Rh_00153

4. Mannose-1-phosphate guanylyltransferase (GDP), EC 2.7.7.22
   GDP + H+ + D-Mannose 1-phosphate -> GDP-D-mannose + Phosphate  (cytosol)
   Genes: Ir9_Rh_00153 or Ir9_Rh_00154

5. Phosphomannomutase, EC 5.4.2.8
   D-Mannose 1-phosphate <-> D-Mannose 6-phosphate  (cytosol)
   Genes: Ir9_Rh_01288

6. Mannose-6-phosphate isomerase, EC 5.3.1.8
   D-Mannose 6-phosphate <-> D-Fructose 6-phosphate  (cytosol)
   Genes: Ir9_Rh_00153

Genes: Ir9_Rh_01303, Ir9_Rh_00153, Ir9_Rh_00154, Ir9_Rh_01288